C1b-C3a:C6a-*:N1a-N3a; N1a-N3a:*-*:C1b-C3a
KEGG reaction class RC02808 (atom-type changes at the reaction centre, the different atoms and the matched atoms)

Substrate-product pairs:
* Glycine / Hydrogen cyanide

Reactions:
* Glycine + 2 Acceptor <=> Hydrogen cyanide + CO2 + 2 Reduced acceptor (R05704)
